Reaction: NADP(+) (MNXM5) + Pimeloyl-[acyl-carrier protein] methyl ester (MNXM727683) = Enoylpimeloyl-[acyl-carrier protein] methyl ester (MNXM727025) + NADPH (MNXM738702)
Not balanced or not checked.

The same reaction in each source database:
- BiGG: Nicotinamide adenine dinucleotide phosphate + Pimeloyl-[acyl-carrier protein] methyl ester = Enoylpimeloyl-[acyl-carrier protein] methyl ester + H+ + Nicotinamide adenine dinucleotide phosphate - reduced

Names: Enoylpimeloyl-[ACP] methyl ester reductase; enoyl-[acyl-carrier-protein] reductase (NADPH, Si-specific)
EC numbers: 1.3.1.10 (enoyl-[acyl-carrier-protein] reductase (NADPH, Si-specific))
Source identifiers: BiGG EPMEACPR
MetaNetX MNXR153458
